LiuR regulon
Ralstonia solanacearum GMI1000, RegPrecise 3

Biological process: Branched-chain amino acid degradation
Regulator family: MerR
Regulator locus tag: RS03247
Regulog: LiuR - Ralstonia
Regulator type: Transcription factor
Size: 12 genes in 6 operons
Method: comparative genomics reconstruction; positions are relative to the first gene's start codon

Regulated operons:
- liuA-aceK-cah. Sites: GTTGACGTTTACGTAAAC at -137 (score 6.6); GTTTACGTAAACGTCAAT at -131 (score 5.3). Genes: liuA (RS03246): Isovaleryl-CoA dehydrogenase (EC 1.3.99.10); Butyryl-CoA dehydrogenase (EC 1.3.99.2); aceK (RSc0278): Isocitrate dehydrogenase phosphatase (EC 2.7.11.5)/kinase (EC 3.1.3.-); cah (RS03244): Carbonic anhydrase (EC 4.2.1.1).
- serA-liuE-dcp-RSc0259-RSc0258. Site: CTTGACGTATACGTCAAC at -34 (score 6). Genes: serA (RS00697): D-3-phosphoglycerate dehydrogenase (EC 1.1.1.95); liuE (RS00696): Hydroxymethylglutaryl-CoA lyase (EC 4.1.3.4); dcp (RS00695): Peptidyl-dipeptidase dcp (EC 3.4.15.5); RSc0259 (RS00694): Protein of unknown function DUF1289; RSc0258 (RS00693): Beta-lactamase domain protein.
- paaH. Sites: TATGACGTTGACGTAAAC at -53 (score 5.2); GTTGACGTAAACGTCAAT at -47 (score 5.7). Genes: paaH (RS05766): 3-hydroxyacyl-CoA dehydrogenase.
- liuR. Sites: TTTGACGCTAACGTAAAC at -107 (score 6.1); GCTAACGTAAACGTCAAT at -101 (score 4.8). Genes: liuR (RS03247): Transcriptional regulator, MerR family.
- mcm. Site: GTTGACGTTTACGTAAAC at -113 (score 6.6). Genes: mcm (RS00669): Methylmalonyl-CoA mutase (EC 5.4.99.2).
- RSc0281. Sites: ATTGACGTTTACGTTAGC at -77 (score 6.3); GTTTACGTTAGCGTCAAA at -71 (score 4.9). Genes: RSc0281 (RS03248): Metallo-beta-lactamase family protein.
